Reaction: Ferrioxamine-G-fe (MNXM146394) [side 1] = Ferrioxamine-G-fe (MNXM146394) [side 2]
Mass and charge balanced. Transport between compartments.
Compounds:
- Ferrioxamine-G-fe (MNXM146394; biggM:feroxGfe)

The same reaction in each source database:
- BiGG: Ferrioxamine-G-fe [model boundary] = Ferrioxamine-G-fe [extracellular]

Names: Ferrioxamine G fe exchange

Source identifiers: BiGG EX_feroxGfe_e
MetaNetX MNXR142968
